Text mining of the figure suggests these Homo sapiens genes: IFNAR1, IL6R, MLKL, MTOR

Caption: A schematic overview of the complex pathways regulating cell death. Necroptosis can be triggered by both extrinsic and intrinsic stimuli. The extrinsic pathway can be activated by chemokine, cytokine and death receptors, which leads to the activation of receptor interacting protein (RIP)-kinases. Similar activation is also achieved via intracellular stress. Subsequently, activation of the RIP-complex leads to phosphorylation of mixed lineage kinase domain like pseudokinases (MLKL), which is inhibited by caspase-8 under normal circumstances. MLKL phosphorylation induces a translocation to the cell membrane, which leads to permeabilization of the cell and consequently necroptotic cells death. Senescence is predominantly induced via a cell cycle arrest initiated by p53, but this process can also lead to the senescence associated secretory phenotype (SASP). Moreover, SASP can be induced via extrinsic stimuli that activate the Janus kinase- signal transducer and activator of transcription (JAK-STAT) pathway. Intracellular stress can inhibit the mammalian target of rapamycin (mTOR) pathway, which allows formation of the autophagosome. This formation can be inhibited by pro-apoptotic members of the BCL-2 family but is also able to inhibit caspase cleavage and thereby displays the crosstalk between autophagy and apoptosis. Eventually, after formation of the autophagosome, autophagic cell death is induced. Additionally, apoptosis can be induced by both intrinsic and extrinsic stimuli. Extrinsic stimuli allow cleavage of caspase-8, which can either induce cleavage of the caspase3/7 complex or activate members of the pro-apoptotic BCL-2 family. Activation of caspase3/7 results in caspase dependent apoptosis. However, the BCL-2 proteins can also be activated by intrinsic stimuli or intracellular stress and lead to the mitochondrial outer membrane permeabilization (MOMP), which in turn releases both cytochrome C and apoptosis inducing factors (AIF). Cytochrome C interacts with caspase-9 and subsequently induces caspase-dependent apoptosis via the activation of caspase 3/7. In contrast, AIF facilitates caspase-independent apoptosis by initiation of chromatin condensation and DNA fragmentation. This figure was created by authors using Biorender tools (biorender.com).
Paper: Therapy-Induced Tumor Cell Death: Friend or Foe of Immunotherapy?. Thijs A. van Schaik, et al. Front Oncol. 2021;11:678562. PMC8204251, F1
Pathway figure: Therapy-Induced Tumor Cell Death: Friend or Foe of Immunotherapy?
